L-cysteine biosynthesis in Stenotrophomonas maltophilia (strain K279a)

Class: Amino-acid biosynthesis

Sub-pathway: L-cysteine from L-serine
Step 1 of 2: Serine O-succinyltransferase, gene metX (Smlt3277), UniProt B2FMC1, EC 2.3.1.-
  succinyl-CoA + L-serine = O-succinyl-L-serine + CoA [RHEA:52820]
  Location: Cytoplasm
  Evidence for the pathway: by sequence model
